Biology of PEST‐Containing Nuclear Protein: A Potential Molecular Target for Cancer Research
Biology of PEST‐Containing Nuclear Protein: A Potential Molecular Target for Cancer Research. Nazeer Hussain Khan, et al. Front Oncol. 2022;12:784597. PMC8855108, F2

PCNP binding with β catenin: after binding with β catenin, PCNP becomes stabilized and accelerates the expression of β catenin in the nucleus, which further activates the Wnt signaling pathway and promotes ovarian cancer progression.
